casbene biosynthesis (MetaCyc pathway; reactions matched in BKMS-react)

1. geranylgeranyl diphosphate = casbene + diphosphate
   enzyme: casbene synthase (EC 4.2.3.8)
   note: natural substrates
   ids: KEGG R02064; MetaCyc CASBENE-SYNTHASE-RXN; BRENDA BR48355
Gene names in square brackets are Swiss-Prot proteins with that EC number.